Caption: Pathways for L-Alanine degradation to Pyruvate. A Canonical pathway extracted from []; B, C, D Alternative pathways calculated using iCFP. Metabolites: 3MOB, 3-Methyl-2-oxobutanoate; D-Ala, D-Alanine; L-Val, L-Valine; NH4, Ammonium; Pydx5P, Pyridoxal 5′-phosphate; PyAm5P, Pyridoxamine 5′-phosphate. Reactions: ALAR, alanine racemase; ALATA_D2, D-alanine transaminase; ALATA_L2, alanine transaminase; DAAD, D-Amino acid dehydrogenase; VPAMT, Valine-pyruvate aminotransferase. Highly/over expressed reactions are represented by solid lines, Medium expressed/invariant reactions by dashed lines and Lowly/down expressed reactions by dotted lines.
Paper: Integrating gene and protein expression data with genome-scale metabolic networks to infer functional pathways. Jon Pey, et al. BMC Syst Biol. 2013;7:134-134. PMC3878952, F2
Pathway figure: Pathways for L-Alanine degradation to Pyruvate
